Kinetic measurements of one enzymatic reaction
Caenorhabditis elegans: Exoribonucleases producing XX-phosphomonoesters (EC 3.1.13), parn-1 (Q21412). Source: The RNase PARN-1 Trims piRNA 3' Ends to Promote Transcriptome Surveillance in C. elegans (PMID 26919432).
  - forward direction; recombinant; Km(RNA) 1.8e-08 M
Mycobacterium tuberculosis: Acting on ester bonds (EC 3.1), cas6 (P9WPJ1). Source: Mycobacterium tuberculosis type III-A CRISPR/Cas system crRNA and its maturation have atypical features (PMID 29979631).
  - forward direction; cofactor Ca2+; recombinant; 37 °C; concentration(Ca2+) 0.000125 M, kcat 0.2026 s^-1, concentration(unknown compound) 5e-06 M, Kd(Ca2+) 1.01e-07 M, concentration(RNA) 1e-08 to 9e-06 M, Km(RNA) 8.395e-06 M

Reaction: H2O + RNA <-> RNA (SABIO-RK)